Cinchoninone
KEGG compound C16726
Also called: Cinchonan-9-one

Properties
  Formula: C19H20N2O
  Exact mass: 292.1576
  Mol weight: 292.37

Reactions
  Corynantheal <=> Cinchoninone (R08491)
  Cinchoninone + NADPH + H+ <=> Cinchonine + NADP+ (R08492)
  Cinchonidinone <=> Cinchoninone (R08560)
  Cinchoninone + NADPH + H+ <=> Cinchonidine + NADP+ (R08561)

Pathways
  Biosynthesis of various alkaloids (map00996)
  Biosynthesis of alkaloids derived from shikimate pathway (map01063)

Cross-references
  PubChem: 96023250
  ChEBI: 80686
  NIKKAJI: J2.804.734G
